Modulators of TCR signaling and T cell activation
Organism: Homo sapiens. WikiPathways WP5072.
Classified as: T cell receptor signaling pathway; T cell; signaling pathway

Modulators of TCR signaling and T cell activation from a genome-wide screen, with positive regulators on the left and negative regulators on the right (known and unknown). 
Adapted from Figure 2F from Shifrut et al., and originally adapted from NetPath.

Interactions (the order is not curated; it follows the arrows of the diagram):
1. (TRB, CD247, CD247 {P}, CD3E, CD3D, CD3G, TRA) -> ZAP70 {P} (inhibited by PTPN6; TCR stimulation leads to tyrosine phosphorylation of CD3E and its binding to the SH2 domains of ZAP-70 in Jurkat T cells.)
2. ZAP70 {P} -> ZAP70 {P}
3. ZAP70 {P} -> LAT {P}
4. ZAP70 {P} -> GRB2 {P}
5. ZAP70 {P} -> LCP2 {P}
6. LAT {P} -> (PIK3R2, PIK3R1)
7. LAT {P} is linked to GRB2 {P} (Upon TCR activation, LAT associates with GRB2 in human Jurkat T cells.)
8. LAT {P} -> PLCG1 {P}
9. LAT {P} -> GRAP2 (Upon TCR activation, LAT associates with GRAP2 in Jurkat T cells.)
10. LAT {P} -> MAP4K1
11. PLCG1 {P} -> DAG (dashed line)
12. DAG -> PRKCQ {P} (dashed line)
13. PRKCQ {P} -> (CARD11, MALT1, BCL10 {P, Ub}) (dashed line)
14. (CARD11, MALT1, BCL10 {P, Ub}) -> TRAF6 (TCR stimulation induces the oligomerization of MALT1 Oligomerized MALT1 associates with TRAF6 in human Jurkat T cells.; The interaction enhances oligomerization and subsequent ubiquitination of TRAF6 and NEMO, thereby resulting in the activation of TAK1 and IKK.)
15. TRAF6 is linked to IKBKG
16. GRAP2 -> MAP4K1
17. MAP4K1 -> CARD11
18. MAP4K1 is linked to IKBKB {P} (HPK1 interacts with IKKط®آ² in T cells and mediates phosphorylation of IKKط®آ² and activation of NF-ط®ط›B upon TCR stimulation)
19. IKBKB {P} -> NFKBIA {P} [nucleus] (Stimulation of TCR induces the phosphorylation of NFKBIA by IKBKB)
20. NFKBIA {P} [nucleus] -> NFKB1 [nucleus] (dashed line)
21. LCP2 {P} -> VAV1 {P}
22. LCP2 {P} -> PLCG1 {P}
23. CD8A -> LCK {P}
24. LCK {P} -> ZAP70 {P} (TCR stimulation leads to phosphorylation of ZAP70 by LCK on Tyr474 which efficiently interacts with Shc in activated Jurkat cells.)
25. LCK {P} -> SH2B3
26. LCK {P} -> ITK {P}
27. ITK {P} -> LCP2 {P} (Upon TCR activation LCP2 and ITK associate in human Jurkat T cells)
28. ITK {P} -> PLCG1 {P}
29. CD28 -> PIK3R1 (Upon TCR activation CD28 associates with PIK3R1 and with PIK3R2 in human Jurkat T cells.)
30. CD3E -> ZAP70 {P}
31. RHOH -> LCK {P}
32. (SOCS1, CUL5, RNF7, TCEB2 (ELOB)) -| Cytokine receptor
33. UBASH3A -| ZAP70 {P}
34. UBASH3A -| IKBKG
35. PIK3R2 -> PDPK1 (dashed line)
36. PDPK1 -> AKT1 (dashed line)
37. AKT1 -> MAP3K8 (dashed line)
38. MAP3K8 -> MAP3K14 (TCR activation induces the association of Cot/TPL2 with NIK in human Jurkat T cells.)
39. MAP3K14 -> CHUK {P} (dashed line)
40. CHUK {P} -> NFKBIA {P} [nucleus]
41. CBLB -| VAV1 {P}
42. DGKZ -| DAG
43. DGKA -| DAG
44. SH2D1A -> PRKCQ {P}
45. TNFAIP3 -| MALT1

Also drawn, without a connecting line: TMEM222; GNA13; NDUFB10 [mitochondria]; FIBP; RASA2; SMARCB1 [nucleus]; PCBP2 [nucleus]; CDKN1B [nucleus]; ARIH2 [nucleus]; ZFP36L1 [nucleus]; MEF2D [nucleus]; RELA {P} [nucleus]; RPRD1B [nucleus]; AGO1 [nucleus]; REL {P} [nucleus]

Genes and proteins (63): MAP4K1, CD5, LCP2, TRB, CBLB, NFKB1, REL, RELA, CHUK, IKBKB, NFKBIA, LCK, CD247, CARD11, ITK, PRKCQ, SH2B3, CD3E, GRAP2, GRB2, CD3D, PLCG1, CD3G, MALT1, BCL10, VAV1, PIK3R2, LAT, PIK3R1, TRA, CD8A, ZAP70, CD28, AKT1, PDPK1, MAP3K14, MAP3K8, IKBKG, TRAF6, TMEM222, GNA13, PTPN6, SOCS1, CUL5, RNF7, UBASH3A, FIBP, RASA2, DGKZ, DGKA, ELOB, TNFAIP3, SMARCB1, CDKN1B, ZFP36L1, RPRD1B, PCBP2, ARIH2, MEF2D, AGO1, RHOH, SH2D1A, NDUFB10

Metabolites: DAG

Diagram labels: TCR signaling pathway; Negative regulators of T cell stimulation; T cell; Nucleus
References:
- Shifrut E et al. (2018) Genome-wide CRISPR Screens in Primary Human T Cells Reveal Key Regulators of Immune Function. Cell. PMID 30449619
- Kandasamy K et al. (2010) NetPath: a public resource of curated signal transduction pathways. Genome Biol. PMID 20067622